EC 2.8.2.1: aryl sulfotransferase (BRENDA) (part 4 of 10)
Inhibitors (-) in Homo sapiens: piroxicam [King 2006]; salicylate [King 2006]; sulindac [King 2006]; Pentachlorophenol (inhibits SULT1A1) [Meinl 2006]; 6-Hydroxydopamine (competiitve versus dopamine, complete inhibition at about 1 mM) [Yasuda 2007b]; 7-hydroxyserotonin (competitive versus serotonin, complete inhibition at about 1 mM) [Yasuda 2007b]; no effect by dexamethasone in Hep-G2 cells on SULT1A3 activity on 4-nitrophennol [Bian 2007]; substrate inhibition of allozymes SULT1A1*1, *2 and *3 is observed for most substrates [Nagar 2006]; 3,5-dibromo-4-hydroxy-benzoic acid (6-chloro-4-oxo-4H-chromen-3-ylmethylene)-hydrazide (DBHM) [Allali-Hassani 2007]; 3,5-dibromo-4-hydroxybenzoic acid (6,8-dichloro-4-oxo-4H-chromen-3-ylmethylene) hydrazide (DBHD) [Allali-Hassani 2007]; adenosine 5'-(beta,gamma-imido) triphosphate (i.e. AMP-PNP, a non-hydrolysable ATP analogue) [Allali-Hassani 2007]; isoprenaline is poor inhibitor of SULT1B1 [Allali-Hassani 2007]; pyridoxal 5'-phosphate (a competitive inhibitor for sulfotransferases) [Allali-Hassani 2007]; quercetin (a potent inhibitor of SULT1A1) [Allali-Hassani 2007]; 2,6-dichloro-4-nitrophenyl phosphate (i.e. DCNP; i.e. DCNP) [Wang 2006b]; 2-amino-1-methyl-6-phenylimidazo[4,5-b]pyridine (mixed competitive-noncompetitive type inhibition of SULT1A1 versus 17beta-estradiol) [Yasuda 2007c]; 4-aminobiphenyl (i.e. 4-ABP, mixed competitive-noncompetitive type inhibition of SULT1A1 versus 17beta-estradiol) [Yasuda 2007c]; N-Hydroxy-4-aminobiphenyl (i.e. N-OH-4-ABP, mixed competitive-noncompetitive type inhibition of SULT1A1 versus 17beta-estradiol) [Yasuda 2007c]; resveratrol (substrate inhibition) [Murias 2008]; 2,6-Dichloro-4-nitrophenol (non-specific SULT inhibitor) [Senggunprai 2009]; 5,7-dichlorokynurenic acid [Senggunprai 2009]; gavestinel (i.e. 4,6-dichloro-3-[(1E)-3-oxo-3-(phenylamino)-1-propenyl]-1H-indole-2-carboxylic acid sodium salt; i.e. 4,6-dichloro-3-[(1E)-3-oxo-3-(phenylamino)-1-propenyl]-1H-indole-2-carboxylic acid sodium salt) [Senggunprai 2009]; Kynurenic acid [Senggunprai 2009]; L689,560 (i.e. trans-2-carboxy-5,7-dichloro-4-phenylaminocarboxylamino-1,2,3,4-tetrahydroquinoline; i.e. trans-2-carboxy-5,7-dichloro-4-phenylaminocarboxylamino-1,2,3,4-tetrahydroquinoline) [Senggunprai 2009]; L701,324 (i.e. 7-chloro-4-hydroxy-3(3-phenoxy)phenyl-2(H)-quinolinone; i.e. 7-chloro-4-hydroxy-3(3-phenoxy)phenyl-2(H)-quinolinone) [Senggunprai 2009]; SULT1A1 and SULT1A3 are potently inhibited by natural products present in juices, apple, grape, grapefruit, green and black teas, and coffee [James 2008]
Inhibitors (-) in Homo sapiens: quercetin (found in many fruits, vegetables and wine, is a potent inhibitor of the sulfation of 4-nitrophenol, estradiol, and several drug substrates in human liver cytosol and with recombinantly expressed human SULT1A1) [James 2008]; punicalagin [Saruwatari 2008]; dopamine (substrate inhibition at concentrations higher than 0.03 mM) [Lu 2010]; 17alpha-ethinylestradiol (potent inhibitor, 17alpha-ethinylestradiol binds and inhibits isoform SULT1A1 activity toward 4-nitrophenol and 2-naphthol at low nanomolar concentrations, whereas the compound is not sulfated until significantly higher concentrations are reached) [Rohn 2012]; 5-chloro-7-iodo-8-quinolinol (inhibits isoform SULT1A3-mediated sulfation of dopamine in a dose-dependent manner) [Yoshinari 2011]; epigallocatechin gallate (highly specific inhibitor of isoform SULT1A1) [Wang 2016]; Pentachlorophenol (significantly reduces cell death and aristolactam-DNA adduct levels in HK-2 cells following exposure to aristolochic acid I and N-hydroxyaristolactam I) [Hashimoto 2016]
Ki in Homo sapiens: 0.00035 mM for 3'-phosphoadenylylsulfate (P-PST, pH 8.5) [Whittemore 1986]; 0.00007 mM for adenosine 3',5'-bisphosphate (M-PST, pH 7.0, 37°C) [Whittemore 1985]; 0.18 mM for ATP (M-PST, pH 7.0, 37°C) [Whittemore 1985]; 0.0052 mM for 4-nitrophenol (SULT1A1/2, pH 7.0, 37°C) [Harris 2000]; 0.0123 mM for 1-hydroxy-4-ethylbenzene (SULT1A1/2, pH 7.0, 37°C) [Harris 2000]; 0.0151 mM for 4-n-amylphenol (SULT1A1/2, pH 7.0, 37°C) [Harris 2000]; 0.034 mM for 4-nitrophenol (SULT1A1, pH 7.4, 37°C) [Riches 2007]; 0.108 mM for 2-Aminophenol (SULT1A1, pH 7.4, 37°C) [Riches 2007]; inhibition kinetics with hydroxylated polychlorobiphenyls [Wang 2006a]; 0.0018 mM for 2,3,3',5,5',6-hexachlorobiphenyl-4'-ol (pH 7.0, 37°C, SULT1A1) [Wang 2006a]; 0.000045 mM for meclofenamate (pH 7.4, 37°C, versus 4-nitrophenol) [King 2006]; 0.000056 mM for meclofenamate (pH 7.4, 37°C, versus 3'-phosphoadenylyl sulfate) [King 2006]; 0.00071 mM for nimesulide (pH 7.4, 37°C, versus 4-nitrophenol) [King 2006]; 0.00099 mM for nimesulide (pH 7.4, 37°C, versus 3'-phosphoadenylyl sulfate) [King 2006]; 0.0014 mM for Acetylsalicylate (pH 7.4, 37°C, versus 4-nitrophenol) [King 2006]; 0.0024 mM for Acetylsalicylate (pH 7.4, 37°C, versus 3'-phosphoadenylyl sulfate) [King 2006]; 0.174 mM for dopamine (at pH 7.0 and 37°C) [Lu 2010]; 0.0000089 mM for 17alpha-ethinylestradiol (for 4-nitrophenol sulfation, pH not specified in the publication, at 37°C) [Rohn 2012]; 0.0000149 mM for 17alpha-ethinylestradiol (for 17beta-estradiol sulfation, pH not specified in the publication, at 37°C) [Rohn 2012]; 0.000019 mM for 17alpha-ethinylestradiol (for 2-naphthol sulfation, pH not specified in the publication, at 37°C) [Rohn 2012]
IC50 in Homo sapiens: 0.0019 mM for 2,6-Dichloro-4-nitrophenol (IC50: 0.0019 mM, enzyme form SULT1A1) [Ebmeier 2004]; 0.52 mM for 2,6-Dichloro-4-nitrophenol (IC50: 0.52 mM, enzyme form SULT1A3) [Ebmeier 2004]; 62.5 mM for NaCl (IC50: 62.5 mM, enzyme form SULT1A1) [Ebmeier 2004]; 178.7 mM for NaCl (IC50: 178.7 mM, enzyme form SULT1A3) [Ebmeier 2004]; 0.00026 mM for 4-chlorobiphenyl-3'-ol (pH 7.0, 37°C, SULT1A1) [Wang 2006a]; 0.00041 mM for 3,3',5',6-tetrachlorobiphenyl-4'-ol (pH 7.0, 37°C, SULT1A1) [Wang 2006a]; 0.00051 mM for 2,3,3',5,5',6-hexachlorobiphenyl-4'-ol (pH 7.0, 37°C, SULT1A1) [Wang 2006a]; 0.00054 mM for 2,3,3',5,6-pentachlorobiphenyl-4'-ol (pH 7.0, 37°C, SULT1A1) [Wang 2006a]; 0.00101 mM for 2,3',4,6-tetrachlorobiphenyl-4'-ol (pH 7.0, 37°C, SULT1A1) [Wang 2006a]; 0.00196 mM for 3',4,5'-trichlorobiphenyl-4'-ol (pH 7.0, 37°C, SULT1A1) [Wang 2006a]; 0.0062 mM for 4-chlorobiphenyl-4'-ol (pH 7.0, 37°C, SULT1A1) [Wang 2006a]; 0.0082 mM for 4-chlorobiphenyl-3'-ol (pH 7.0, 37°C, SULT1B1) [Wang 2006a]; 0.0117 mM for 3,3',4-trichlorobiphenyl-6'-ol (pH 7.0, 37°C, SULT1B1) [Wang 2006a]; 0.0351 mM for 3,3',4-trichlorobiphenyl-6'-ol (pH 7.0, 37°C, SULT1A1) [Wang 2006a]; 0.1 mM for 4-chlorobiphenyl-4'-ol (above, pH 7.0, 37°C, SULT1B1) [Wang 2006a]; 0.1 mM for 2,3,3',5,5',6-hexachlorobiphenyl-4'-ol (above, pH 7.0, 37°C, SULT1B1) [Wang 2006a]; 0.1 mM for 2,3,3',5,6-pentachlorobiphenyl-4'-ol (above, pH 7.0, 37°C, SULT1B1) [Wang 2006a]; 0.1 mM for 3,3',5',6-tetrachlorobiphenyl-4'-ol (above, pH 7.0, 37°C, SULT1B1) [Wang 2006a]; 0.1 mM for 2,3',4,6-tetrachlorobiphenyl-4'-ol (above, pH 7.0, 37°C, SULT1B1) [Wang 2006a]; 0.1 mM for 3',4,5'-trichlorobiphenyl-4'-ol (above, pH 7.0, 37°C, SULT1B1) [Wang 2006a]; 0.00011 mM for meclofenamate (pH 7.4, 37°C, versus 4-nitrophenol) [King 2006]; 0.0012 mM for nimesulide (pH 7.4, 37°C, versus 4-nitrophenol) [King 2006]; 0.15 mM for salicylic acid (pH 7.4, 37°C, versus 4-nitrophenol) [King 2006]; 0.38 mM for piroxicam (pH 7.4, 37°C, versus 4-nitrophenol) [King 2006]; 0.39 mM for piroxicam (pH 7.4, 37°C, versus 4-nitrophenol) [King 2006]; 1.3 mM for Acetylsalicylate (pH 7.4, 37°C, versus 4-nitrophenol) [King 2006]; 1.7 mM for naproxen (pH 7.4, 37°C, versus 4-nitrophenol) [King 2006]; 1.9 mM for Ibuprofen (pH 7.4, 37°C, versus 4-nitrophenol) [King 2006]; 3.8 mM for sulindac (pH 7.4, 37°C, versus 4-nitrophenol) [King 2006]; 0.038 mM for resveratrol (wild-type MDA-MB-231 cell) [Murias 2008]; 0.054 mM for resveratrol (SULT1A1-transfected MDA-MB-231 cell) [Murias 2008]
IC50 in Homo sapiens: 0.074 mM for resveratrol (ZR-75-1 cell) [Murias 2008]; 0.00017 mM for 2,6-Dichloro-4-nitrophenol (isoform Sult1a1, using xanthurenic acid as substrate, in 50 mM Tris/HCl buffer, pH 7.4, 1 mM dithiothreitol, 5 mM MgCl2, and 1 mg/ml bovine serum albumin, at 37°C) [Senggunprai 2009]; 0.00039 mM for 2,6-Dichloro-4-nitrophenol (isoform Sult1a1, using 4-nitrophenol as substrate, in 50 mM Tris/HCl buffer, pH 7.4, 1 mM dithiothreitol, 5 mM MgCl2, and 1 mg/ml bovine serum albumin, at 37°C) [Senggunprai 2009]; 0.0106 mM for gavestinel (isoform Sult1a1, using xanthurenic acid as substrate, in 50 mM Tris/HCl buffer, pH 7.4, 1 mM dithiothreitol, 5 mM MgCl2, and 1 mg/ml bovine serum albumin, at 37°C) [Senggunprai 2009]; 0.0137 mM for 5,7-dichlorokynurenic acid (isoform Sult1a1, using xanthurenic acid as substrate, in 50 mM Tris/HCl buffer, pH 7.4, 1 mM dithiothreitol, 5 mM MgCl2, and 1 mg/ml bovine serum albumin, at 37°C) [Senggunprai 2009]; 0.0149 mM for Mefenamic acid (isoform Sult1a1, using xanthurenic acid as substrate, in 50 mM Tris/HCl buffer, pH 7.4, 1 mM dithiothreitol, 5 mM MgCl2, and 1 mg/ml bovine serum albumin, at 37°C) [Senggunprai 2009]; 0.0188 mM for Kynurenic acid (isoform Sult1a1, using xanthurenic acid as substrate, in 50 mM Tris/HCl buffer, pH 7.4, 1 mM dithiothreitol, 5 mM MgCl2, and 1 mg/ml bovine serum albumin, at 37°C) [Senggunprai 2009]; 0.0208 mM for 5,7-dichlorokynurenic acid (IC50 above 1.0 mM, isoform SULT1A1, using 4-nitrophenol as substrate, in 50 mM Tris/HCl buffer, pH 7.4, 1 mM dithiothreitol, 5 mM MgCl2, and 1 mg/ml bovine serum albumin, at 37°C) [Senggunprai 2009]; 0.022 mM for Kynurenic acid (isoform Sult1a1, using 4-nitrophenol as substrate, in 50 mM Tris/HCl buffer, pH 7.4, 1 mM dithiothreitol, 5 mM MgCl2, and 1 mg/ml bovine serum albumin, at 37°C) [Senggunprai 2009]; 0.0304 mM for Mefenamic acid (isoform Sult1a1, using 4-nitrophenol as substrate, in 50 mM Tris/HCl buffer, pH 7.4, 1 mM dithiothreitol, 5 mM MgCl2, and 1 mg/ml bovine serum albumin, at 37°C) [Senggunprai 2009]; 0.117 mM for L689,560 (isoform Sult1a1, using xanthurenic acid as substrate, in 50 mM Tris/HCl buffer, pH 7.4, 1 mM dithiothreitol, 5 mM MgCl2, and 1 mg/ml bovine serum albumin, at 37°C) [Senggunprai 2009]; 0.25 mM for L689,560 (IC50 above 0.25 mM, isoform Sult1a1, using 4-nitrophenol as substrate, in 50 mM Tris/HCl buffer, pH 7.4, 1 mM dithiothreitol, 5 mM MgCl2, and 1 mg/ml bovine serum albumin, at 37°C) [Senggunprai 2009]; 146 mM for gavestinel (IC50 above 0.25 mM, isoform Sult1a1, using 4-nitrophenol as substrate, in 50 mM Tris/HCl buffer, pH 7.4, 1 mM dithiothreitol, 5 mM MgCl2, and 1 mg/ml bovine serum albumin, at 37°C) [Senggunprai 2009]
IC50 in Homo sapiens: 0.001 mM for quercetin (below, SULT1A1) [James 2008]; 0.001 mM for quercetin (SULT1E1) [James 2008]; 0.064 mM for quercetin (SULT2A1) [James 2008]; 0.045 mM for punicalagin (in 10 mM phosphate buffer (pH 7.4), at 37°C) [Saruwatari 2008]; 0.0279 mM for 5-chloro-7-iodo-8-quinolinol (using dopamine as substrate, in 0.1 M potassium phosphate buffer (pH 7.4), 1 mM dithiothreitol, 5 mM MgCl2, at 37°C) [Yoshinari 2011]
KM in Homo sapiens: 0.0006 mM for 4-nitrophenol (recombinant isozyme P-PST, i.e. HAST1) [Veronese 1994]; 0.0097 mM for dopamine (recombinant isozyme M-PST, i.e. HAST3) [Veronese 1994]; 0.345 mM for 4-nitrophenol (recombinant isozyme M-PST, i.e. HAST3) [Veronese 1994]; 2.2 mM for dopamine (recombinant isozyme P-PST, i.e. HAST1) [Veronese 1994]; 0.00035 mM for 3'-phosphoadenylylsulfate (pH 8.5) [Whittemore 1986]; 0.833 mM for tyrosylglycine (pH 8.5) [Whittemore 1986]; 0.00035 mM for 3'-phosphoadenylylsulfate (M-PST, pH 7.0, 37°C) [Whittemore 1985]; 0.0029 mM for dopamine (M-PST, pH 7.0, 37°C) [Whittemore 1985]; 0.011 mM for dopamine [Kudlacek 1995]; 0.021 mM for 3'-phosphoadenylylsulfate (with dopamine) [Kudlacek 1995]; 0.023 mM for 3'-phosphoadenylylsulfate (with minoxidil) [Kudlacek 1995]; 0.003 mM for 4-nitrophenol (H-PST, pH 6.8, 37°C) [Hwang 1997]; 0.002 mM for 3'-phosphoadenylylsulfate (SULT1A3 mutant H143Y, pH 7.4, 37°C) [Dajani 1998]; 0.0022 mM for dopamine (wild-type SULT1A3, pH 7.4, 37°C) [Dajani 1998]; 0.003 mM for 3'-phosphoadenylylsulfate (SULT1A3 mutant E146A, pH 7.4, 37°C) [Dajani 1998]; 0.0038 mM for 4-nitrophenol (pH 7.4, 37°C) [Dajani 1998, Honma 2001]; 0.0038 mM for 4-nitrophenol (wild-type SULT1A1) [Dajani 1998]; 0.0043 mM for 3'-phosphoadenylylsulfate (wild-type SULT1A1, pH 7.4, 37°C) [Dajani 1998]; 0.0046 mM for 3'-phosphoadenylylsulfate (wild-type SULT1A3, pH 7.4, 37°C) [Dajani 1998]; 0.0048 mM for 3'-phosphoadenylylsulfate (SULT1A3 double mutant H143Y/E146A, pH 7.4, 37°C) [Dajani 1998]; 0.0056 mM for dopamine (SULT1A3 mutant H143Y, pH 7.4, 37°C) [Dajani 1998]; 0.0061 mM for 4-nitrophenol (SULT1A3 mutant E146A, pH 7.4, 37°C) [Dajani 1998]; 0.0094 mM for 4-nitrophenol (SULT1A3 double mutant H143Y/E146A, pH 7.4, 37°C) [Dajani 1998]; 0.087 mM for dopamine (SULT1A3 double mutant H143Y/E146A, pH 7.4, 37°C) [Dajani 1998]; 0.109 mM for dopamine (wild-type SULT1A1, pH 7.4, 37°C) [Dajani 1998]; 0.127 mM for dopamine (SULT1A3 mutant E146A, pH 7.4, 37°C) [Dajani 1998]; 1.38 mM for 4-nitrophenol (wild-type SULT1A3, pH 7.4, 37°C) [Dajani 1998]; 1.47 mM for 4-nitrophenol (SULT1A3 mutant H143Y, pH 7.4, 37°C) [Dajani 1998]; kinetics, chimeric enzymes [Sakakibara 1998]; 0.00036 mM for 4-nitrophenol (recombinant wild-type P-PST, pH 7.0, 37°C) [Sakakibara 1998]; 0.0014 mM for dopamine (recombinant wild-type M-PST, pH 7.0, 37°C) [Sakakibara 1998]; 0.0875 mM for dopamine (recombinant wild-type P-PST, pH 7.0, 37°C) [Sakakibara 1998]; 0.167 mM for 4-nitrophenol (recombinant wild-type M-PST, pH 7.0, 37°C) [Sakakibara 1998]
KM in Homo sapiens: 0.00065 mM for dopamine (wild-type SULT1A3: purified recombinant enzyme from Escherichia coli, pH 7.4, 37°C) [Dajani 1999a]; 0.00094 mM for dopamine (wild-type SULT1A3: recombinant from V79 cells, pH 7.4, 37°C) [Dajani 1999a]; 0.001 mM for dopamine (wild-type SULT1A3: native enzyme, and recombinant from COS-7 cells, Escherichia coli, Saccharomyces cerevisiae, pH 7.4, 37°C) [Dajani 1999a]; kinetics [Dajani 1999b, Harris 2000, Pai 2002, Duffel 2001, Wang 2006b]; 0.00053 mM for 4-nitrophenol (SULT1A1, pH 7.2, 37°C) [Dubin 2001]; 0.0071 mM for dopamine (SULT1A3, pH 6.5, 37°C) [Dubin 2001]; 0.047 mM for 3'-phosphoadenylylsulfate (SULT1A1, pH 7.2, 37°C) [Dubin 2001]; 0.07 mM for 3'-phosphoadenylylsulfate (SULT1A3, pH 6.5, 37°C) [Dubin 2001]; 0.00051 mM for 3,3'-diiodo-L-thyronine (SULT1A1 allozyme 2, pH 7.0, 37°C) [Li 2001]; 0.00063 mM for 3,3'-diiodo-L-thyronine (SULT1A1 allozyme 1, pH 7.0, 37°C) [Li 2001]; 0.036 mM for 3,3',5'-triiodo-L-thyronine (SULT1A1 allozyme 1, pH 7.0, 37°C) [Li 2001]; 0.05 mM for 3,3',5'-triiodo-L-thyronine (SULT1A1 allozyme 2, pH 7.0, 37°C) [Li 2001]; 0.084 mM for 3,3',5-triiodo-L-thyronine (SULT1A1 allozyme 1, pH 7.0, 37°C) [Li 2001]; 0.101 mM for L-thyroxine (SULT1A1 allozyme 1, pH 7.0, 37°C) [Li 2001]; 0.126 mM for 3,3',5-triiodo-L-thyronine (SULT1A1 allozyme 2, pH 7.0, 37°C) [Li 2001]; 0.208 mM for L-thyroxine (SULT1A1 allozyme 2, pH 7.0, 37°C) [Li 2001]; 0.003 mM for 4-nitrophenol (ST1A3, pH 7.4, 37°C) [Honma 2001]; 0.014 mM for dopamine (ST1A5, pH 7.4, 37°C) [Honma 2001]; 0.018 mM for 6-hydroxymelatonin (ST1A3, pH 7.4, 37°C) [Honma 2001]; 0.065 mM for 6-hydroxymelatonin (ST1A5, pH 7.4, 37°C) [Honma 2001]; 0.13 mM for dopamine (pH 7.4, 37°C) [Honma 2001]; 0.13 mM for dopamine (ST1A3) [Honma 2001]; 0.5 mM for 4-nitrophenol (above, ST1A5, pH 7.4, 37°C) [Honma 2001]; kinetics of SULT1A1 allozymes 1 and 2 with 4-nitrophenol [Tabrett 2003]; kinetics of Arg mutants [Chen 2003]; 0.015 mM for dobutamine (M-PST, pH 7.0, 37°C) [Sugahara 2003]; 0.2 mM for minoxidil (P-PST, pH 7.0, 37°C) [Sugahara 2003]; 0.43 mM for acetaminophen (M-PST, pH 7.0, 37°C) [Sugahara 2003]; 0.00047 mM for daidzein (enzyme form SULT1A1, 7-sulfate formation) [Nakano 2004]; 0.00051 mM for genistein (enzyme form SULT1A1, 7-sulfate formation) [Nakano 2004]; 0.00052 mM for genistein (enzyme form SULT1A1, 4'-sulfate formation) [Nakano 2004]; 0.00054 mM for daidzein (enzyme form SULT1A1, 4'-sulfate formation) [Nakano 2004]; 0.00257 mM for daidzein (enzyme form SULT1E1, 7-sulfate formation) [Nakano 2004]
KM in Homo sapiens: 0.00279 mM for genistein (enzyme form SULT1E1, 7-sulfate formation) [Nakano 2004]; 0.00294 mM for genistein (enzyme form SULT1E1, 4'-sulfate formation) [Nakano 2004]; 0.00324 mM for daidzein (enzyme form SULT1E1, 4'-sulfate formation) [Nakano 2004]; 0.0114 mM for genistein 4'-sulfate (enzyme form SULT1A1) [Nakano 2004]; 0.025 mM for genistein (enzyme form SULT2A1, 7-sulfate formation) [Nakano 2004]; 0.0266 mM for genistein 4'-sulfate (enzyme form SULT1E1) [Nakano 2004]; 0.03 mM for genistein 7-sulfate (enzyme form SULT1E1) [Nakano 2004]; 0.0316 mM for genistein 7-sulfate (enzyme form SULT1A1) [Nakano 2004]; 0.0435 mM for daidzein 7-sulfate (enzyme form SULT1E1) [Nakano 2004]; 0.0443 mM for daidzein 4'-sulfate (enzyme form SULT1A1) [Nakano 2004]; 0.0456 mM for daidzein (enzyme form SULT2A1, 7-sulfate formation) [Nakano 2004]; 0.0511 mM for daidzein (enzyme form SULT2A1, 4'-sulfate formation) [Nakano 2004]; 0.0516 mM for daidzein 4'-sulfate (enzyme form SULT1E1) [Nakano 2004]; 0.0559 mM for genistein (enzyme form SULT2A1, 4'-sulfate formation) [Nakano 2004]; 0.0699 mM for daidzein 7-sulfate (enzyme form SULT1A1) [Nakano 2004]; 0.371 mM for genistein (enzyme form SULT1A3, 4'-sulfate formation) [Nakano 2004]; 0.407 mM for daidzein (enzyme form SULT1A3, 4'-sulfate formation) [Nakano 2004]; 0.00084 mM for 4-nitrophenol (enzyme form SULT1A1) [Novakova 2004]; 0.17 mM for 3'-phosphoadenylylsulfate (enzyme form SULT1A3) [Ebmeier 2004]; 0.51 mM for 3'-phosphoadenylylsulfate (enzyme form SULT1A1) [Ebmeier 2004]; 0.58 mM for 4-nitrophenol (enzyme form SULT1A1) [Ebmeier 2004]; 11.3 mM for dopamine (enzyme form SULT1A3) [Ebmeier 2004]; 0.438 mM for ritodrine (enzyme form SULT1A3) [Nishimuta 2005]; 3.08 mM for ritodrine (enzyme form SULT1A1) [Nishimuta 2005]; SULT1A3, kinetics and pH-dependence [Yasuda 2007a]; 0.0065 mM for dopamine (SULT1A3, pH 7.0, 37°C) [Yasuda 2007a]; 0.0316 mM for dopamine (SULT1A3, pH 11.0, 37°C) [Yasuda 2007a]; 0.0381 mM for dopamine (SULT1A3, pH 9.0, 37°C) [Yasuda 2007a]; 0.1305 mM for 3-nitro-L-tyrosine (SULT1A3, pH 7.0, 37°C) [Yasuda 2007a]; 0.1444 mM for 3-nitro-L-tyrosine (SULT1A3, pH 5.5, 37°C) [Yasuda 2007a]; 0.1641 mM for 3-nitro-L-tyrosine (SULT1A3, pH 9.0, 37°C) [Yasuda 2007a]; 0.004 mM for 4-nitrophenol (SULT1A1, pH 7.4, 37°C) [Riches 2007]; 0.009 mM for 2-Aminophenol (SULT1A1, pH 7.4, 37°C) [Riches 2007]; 0.065 mM for 4-nitrophenol (SULT1B1, pH 7.4, 37°C) [Riches 2007]; 0.114 mM for 2-Aminophenol (SULT1B1, pH 7.4, 37°C) [Riches 2007]
KM in Homo sapiens: 0.223 mM for 2-Aminophenol (SULT1A3, pH 7.4, 37°C) [Riches 2007]; 0.66 mM for 4-nitrophenol (SULT1A3, pH 7.4, 37°C) [Riches 2007]; SULT1A3, kinetics [Itaeaho 2007]; 0.0022 mM for dopamine (dopamine 4-O-sulfate formation, recombinant SULT1A3) [Itaeaho 2007]; 0.0026 mM for dopamine (dopamine 3-O-sulfate formation, recombinant SULT1A3) [Itaeaho 2007]; 0.00119 mM for 4-nitrophenol (pH 7.0, 37°C, SULT1A1) [Wang 2006a]; kinetic constants of competitive inhibitors [King 2006]; kinetics of SULT1A1 allozymes, overview [Ung 2007]; 0.0005 mM for resveratrol (pH 6.5, 37°C, allozyme SULT1A1*2) [Ung 2007]; 0.0011 mM for resveratrol (pH 6.5, 37°C, allozyme SULT1A1*3) [Ung 2007]; 0.00172 mM for apigenin (pH 6.5, 37°C, allozyme SULT1A1*1) [Ung 2007]; 0.0023 mM for resveratrol (pH 6.5, 37°C, allozyme SULT1A1*1) [Ung 2007]; 0.0025 mM for chrysin (pH 6.5, 37°C, allozyme SULT1A1*1) [Ung 2007]; 0.00257 mM for apigenin (pH 6.5, 37°C, allozyme SULT1A1*3) [Ung 2007]; 0.00264 mM for apigenin (pH 6.5, 37°C, allozyme SULT1A1*2) [Ung 2007]; 0.0351 mM for quercetin (pH 6.5, 37°C, allozyme SULT1A1*1) [Ung 2007]; 0.065 mM for epicatechin (pH 6.5, 37°C, allozyme SULT1A1*3) [Ung 2007]; 0.242 mM for epicatechin (pH 6.5, 37°C, allozyme SULT1A1*1) [Ung 2007]; 0.419 mM for epicatechin (pH 6.5, 37°C, allozyme SULT1A1*2) [Ung 2007]; kinetics, SULT1A3 [Yasuda 2007b]; 0.007 mM for dopamine (pH 7.0, 37°C, SULT1A3) [Yasuda 2007b]; 0.019 mM for 6-Hydroxydopamine (pH 7.0, 37°C, SULT1A3) [Yasuda 2007b]; 0.04 mM for 7-hydroxyserotonin (pH 7.0, 37°C, SULT1A3) [Yasuda 2007b]; 0.133 mM for serotonin (pH 7.0, 37°C, SULT1A3) [Yasuda 2007b]; 0.00018 mM for 3alpha-tibolone (pH 7.5, 37°C, postmenopausal liver enzyme) [Wang 2006b]; 0.00042 mM for 3beta-tibolone (pH 7.5, 37°C, postmenopausal liver enzyme) [Wang 2006b]; 0.0066 mM for trans-resveratrol-3-O sulfate (ZR-75-1 cell) [Murias 2008]; 0.0161 mM for trans-resveratrol-3-O sulfate (SULT1A1-transfected MDA-MB-231 cell) [Murias 2008]; 0.00041 mM for 4-nitrophenol (isoform Sult1a1, in 50 mM Tris/HCl buffer, pH 7.4, 1 mM dithiothreitol, 5 mM MgCl2, and 1 mg/ml bovine serum albumin, at 37°C) [Senggunprai 2009]; 0.00099 mM for 1-naphthol (isoform Sult1a1, in 50 mM Tris/HCl buffer, pH 7.4, 1 mM dithiothreitol, 5 mM MgCl2, and 1 mg/ml bovine serum albumin, at 37°C) [Senggunprai 2009]; 0.0026 mM for beta-estradiol (isoform Sult1a1, in 50 mM Tris/HCl buffer, pH 7.4, 1 mM dithiothreitol, 5 mM MgCl2, and 1 mg/ml bovine serum albumin, at 37°C) [Senggunprai 2009]
KM in Homo sapiens: 0.0053 mM for dopamine (isoform SULT1A3, in 50 mM Tris/HCl buffer, pH 7.4, 1 mM dithiothreitol, 5 mM MgCl2, and 1 mg/ml bovine serum albumin, at 37°C) [Senggunprai 2009]; 0.0433 mM for xanthurenic acid (isoform Sult1a1, in 50 mM Tris/HCl buffer, pH 7.4, 1 mM dithiothreitol, 5 mM MgCl2, and 1 mg/ml bovine serum albumin, at 37°C) [Senggunprai 2009]; 0.0068 mM for dopamine (at pH 7.0 and 37°C) [Lu 2010]; 0.0024 mM for 17beta-estradiol (pH not specified in the publication, at 37°C) [Rohn 2012]; 0.02 mM for 3-cyano-7-hydroxycoumarin (wild type enzyme, in 50 mM HEPES, pH 7.5, 7 mM MgCl2, and 1.5 mM dithiothreitol, at 22°C) [Berger 2011]; 0.09 mM for tapentadol (mutant P101H, pH 7.4, 37°C) [Bairam 2018]; 0.11 mM for tapentadol (mutant R144C, pH 7.4, 37°C) [Bairam 2018]; 0.15 mM for tapentadol (wild-type, pH 7.4, 37°C) [Bairam 2018]; 0.19 mM for tapentadol (mutant T7P, pH 7.4, 37°C) [Bairam 2018]; 0.21 mM for tapentadol (mutant S290T, pH 7.4, 37°C) [Bairam 2018]; 0.24 mM for tapentadol (mutant P101L, pH 7.4, 37°C) [Bairam 2018]; 0.27 mM for O-desmethyl tramadol (mutant P101H, pH 7.4, 37°C) [Bairam 2018]; 0.32 mM for tapentadol (mutant P10L, pH 7.4, 37°C) [Bairam 2018]; 0.32 mM for tapentadol (mutant V18F, pH 7.4, 37°C) [Bairam 2018]; 0.34 mM for tapentadol (mutant R9C, pH 7.4, 37°C) [Bairam 2018]; 0.35 mM for O-desmethyl tramadol (mutant R144C, pH 7.4, 37°C) [Bairam 2018]; 0.38 mM for tapentadol (mutant V15M, pH 7.4, 37°C) [Bairam 2018]; 0.43 mM for acetaminophen (mutant P101H, pH 7.4, 37°C) [Bairam 2018]; 0.46 mM for O-desmethyl tramadol (wild-type, pH 7.4, 37°C) [Bairam 2018]; 0.48 mM for O-desmethyl tramadol (mutant S290T, pH 7.4, 37°C) [Bairam 2018]; 0.48 mM for tapentadol (mutant S8P, pH 7.4, 37°C) [Bairam 2018]; 0.5 mM for O-desmethyl tramadol (mutant T7P, pH 7.4, 37°C) [Bairam 2018]; 0.5 mM for O-desmethyl tramadol (mutant V18F, pH 7.4, 37°C) [Bairam 2018]; 0.51 mM for O-desmethyl tramadol (mutant R9C, pH 7.4, 37°C) [Bairam 2018]; 0.53 mM for O-desmethyl tramadol (mutant P10L, pH 7.4, 37°C) [Bairam 2018]; 0.54 mM for O-desmethyl tramadol (mutant P101L, pH 7.4, 37°C) [Bairam 2018]; 0.55 mM for tapentadol (mutant K234N, pH 7.4, 37°C) [Bairam 2018]; 0.57 mM for O-desmethyl tramadol (mutant V15M, pH 7.4, 37°C) [Bairam 2018]; 0.58 mM for O-desmethyl tramadol (mutant K234N, pH 7.4, 37°C) [Bairam 2018]; 0.63 mM for acetaminophen (wild-type, pH 7.4, 37°C) [Bairam 2018]; 0.63 mM for acetaminophen (mutant K234N, pH 7.4, 37°C) [Bairam 2018]; 0.66 mM for O-desmethyl tramadol (mutant S8P, pH 7.4, 37°C) [Bairam 2018]
KM in Homo sapiens: 0.67 mM for acetaminophen (mutant S8P, pH 7.4, 37°C) [Bairam 2018]; 0.72 mM for acetaminophen (mutant V15M, pH 7.4, 37°C) [Bairam 2018]; 0.73 mM for acetaminophen (mutant T7P, pH 7.4, 37°C) [Bairam 2018]; 0.78 mM for acetaminophen (mutant V18F, pH 7.4, 37°C) [Bairam 2018]; 0.8 mM for O-desmethyl tramadol (mutant N235T, pH 7.4, 37°C) [Bairam 2018]; 0.84 mM for tapentadol (mutant N235T, pH 7.4, 37°C) [Bairam 2018]; 0.97 mM for acetaminophen (mutant P10L, pH 7.4, 37°C) [Bairam 2018]; 0.98 mM for acetaminophen (mutant P101L, pH 7.4, 37°C) [Bairam 2018]; 1.05 mM for acetaminophen (mutant S290T, pH 7.4, 37°C) [Bairam 2018]; 1.25 mM for acetaminophen (mutant R9C, pH 7.4, 37°C) [Bairam 2018]; 1.97 mM for acetaminophen (mutant R144C, pH 7.4, 37°C) [Bairam 2018]; 3.8 mM for morphine (mutant P101H, pH 7.4, 37°C) [Bairam 2018]; 4.5 mM for acetaminophen (mutant N235T, pH 7.4, 37°C) [Bairam 2018]; 4.6 mM for morphine (wild-type, pH 7.4, 37°C) [Bairam 2018]; 5 mM for morphine (mutant R9C, pH 7.4, 37°C) [Bairam 2018]; 5 mM for morphine (mutant V15M, pH 7.4, 37°C) [Bairam 2018]; 5.7 mM for morphine (mutant T7P, pH 7.4, 37°C) [Bairam 2018]; 5.7 mM for morphine (mutant V18F, pH 7.4, 37°C) [Bairam 2018]; 5.9 mM for morphine (mutant P10L, pH 7.4, 37°C) [Bairam 2018]; 6.2 mM for morphine (mutant S290T, pH 7.4, 37°C) [Bairam 2018]; 6.4 mM for morphine (mutant P101L, pH 7.4, 37°C) [Bairam 2018]; 7.2 mM for morphine (mutant R144C, pH 7.4, 37°C) [Bairam 2018]; 7.8 mM for morphine (mutant S8P, pH 7.4, 37°C) [Bairam 2018]; 8.3 mM for morphine (mutant K234N, pH 7.4, 37°C) [Bairam 2018]; 10 mM for morphine (mutant N235T, pH 7.4, 37°C) [Bairam 2018]; 0.00158 mM for 3'-phosphoadenylyl sulfate (mutant E275K, pH 7.4, 37°C) [Tibbs 2016]; 0.0019 mM for 3'-phosphoadenylyl sulfate (heterodimer of mutants K266E and E275K, pH 7.4, 37°C) [Tibbs 2016]; 0.00197 mM for 3'-phosphoadenylyl sulfate (wild-type, pH 7.4, 37°C) [Tibbs 2016]; 0.00388 mM for 3'-phosphoadenylyl sulfate (mutant K266E, pH 7.4, 37°C) [Tibbs 2016]; 0.0291 mM for rotigotine (pH 7.0, 37°C) [Jia 2016]; 0.0313 mM for rotigotine (pH 7.0, 37°C) [Jia 2016]; 0.0807 mM for rotigotine (pH 7.0, 37°C) [Jia 2016]; 0.1191 mM for rotigotine (pH 7.0, 37°C) [Jia 2016]

References:
[Veronese 1994] Veronese, M.E.; Burgess, W.; Zhu, X.; McManus, M.E. Functional characterization of two human sulphotransferase cDNAs that encode monoamine- and phenol-sulphating forms of phenol sulphotransferase: substrate kinetics, thermal-stability and inhibitor-sensitivity studies (1994), Biochem. J., 302, 497-502.
[Whittemore 1986] Whittemore, R.M.; Pearce, L.B.; Roth, J.A. Purification and kinetic characterization of a phenol-sulfating form of phenol sulfotransferase from human brain (1986), Arch. Biochem. Biophys., 249, 464-471.
[Whittemore 1985] Whittemore, R.M.; Pearce, L.B.; Roth, J.A. Purification and kinetic characterization of a dopamine-sulfating form of phenol sulfotransferase from human brain (1985), Biochemistry, 24, 2477-2482.
[Kudlacek 1995] Kudlacek, P.E.; Clemens, D.L.; Anderson, R.J. Characterization of recombinant human liver thermolabile phenol sulfotransferase with minoxidil as the substrate (1995), Biochem. Biophys. Res. Commun., 210, 363-369.
[Hwang 1997] Hwang, S.R.; Palkovits, M.; Hook, V.Y. High level expression and characterization of recombinant human hippocampus phenol sulfotransferase: a novel phenol-sulfating form of phenol sulfotransferase (1997), Protein Expr. Purif., 11, 125-134.
[Dajani 1998] Dajani, R.; Hood, A.M.; Coughtrie, M.W.H. A single amino acid, Glu146, governs the substrate specificity of a human dopamine sulfotransferase, SULT1A3 (1998), Mol. Pharmacol., 54, 942-948.
[Sakakibara 1998] Sakakibara, Y.; Yanagisawa, K.; Takami, Y.; Nakayama, T.; Suiko, M.; Liu, M.C. Molecular cloning, expression, and functional characterization of novel mouse sulfotransferases (1998), Biochem. Biophys. Res. Commun., 247, 681-686.
[Dajani 1999a] Dajani, R.; Sharp, S.; Graham, S.; Bethell, S.S.; Cooke, R.M.; Jamieson, D.J.; Coughtrie, M.W. Kinetic properties of human dopamine sulfotransferase (SULT1A3) expressed in prokaryotic and eukaryotic systems: comparison with the recombinant enzyme purified from Escherichia coli (1999), Protein Expr. Purif., 16, 11-18.
[Dajani 1999b] Dajani, R.; Cleasby, A.; Neu, M.; Wonacott, A.J.; Jhoti, H.; Hood, A.M.; Modi, S.; Hersey, A.; Taskinen, J.; Cooke, R.M.; Manchee, G.R.; Coughtrie, M.W. X-ray crystal structure of human dopamine sulfotransferase, SULT1A3. Molecular modeling and quantitative structure-activity relationship analysis demonstrate a molecular basis for sulfotransferase substrate specificity (1999), J. Biol. Chem., 274, 37862-37868.
[Harris 2000] Harris, R.M.; Waring, R.H.; Kirk, C.J.; Hughes, P.J. Sulfation of 'estrogenic' alkylphenols and 17beta-estradiol by human platelet phenol sulfotransferases (2000), J. Biol. Chem., 275, 159-166.
[Dubin 2001] Dubin, R.L.; Hall, C.M.; Pileri, C.L.; Kudlacek, P.E.; Li, X.Y.; Yee, J.A.; Johnson, M.L.; Anderson, R.J. Thermostable (SULT1A1) and thermolabile (SULT1A3) phenol sulfotransferases in human osteosarcoma and osteoblast cells (2001), Bone, 28, 617-624.
[Li 2001] Li, X.; Clemens, D.L.; Cole, J.R.; Anderson, R.J. Characterization of human liver thermostable phenol sulfotransferase (SULT1A1) allozymes with 3,3',5-triiodothyronine as the substrate (2001), J. Endocrinol., 171, 525-532.
[Honma 2001] Honma, W.; Kamiyama, Y.; Yoshinari, K.; Sasano, H.; Shimada, M.; Nagata, K.; Yamazoe, Y. Enzymatic characterization and interspecies difference of phenol sulfotransferases, ST1A forms (2001), Drug Metab. Dispos., 29, 274-281.
[Tabrett 2003] Tabrett, C.A.; Coughtrie, M.W. Phenol sulfotransferase 1A1 activity in human liver: kinetic properties, interindividual variation and re-evaluation of the suitability of 4-nitrophenol as a probe substrate (2003), Biochem. Pharmacol., 66, 2089-2097.
[Pai 2002] Pai, T.G.; Ohkimoto, K.; Sakakibara, Y.; Suiko, M.; Sugahara, T.; Liu, M.C. Manganese stimulation and stereospecificity of the Dopa (3,4-dihydroxyphenylalanine)/tyrosine-sulfating activity of human monoamine-form phenol sulfotransferase. Kinetic studies of the mechanism using wild-type and mutant enzymes (2002), J. Biol. Chem., 277, 43813-43820.
[Chen 2003] Chen, G.; Chen, X. Arginine residues in the active site of human phenol sulfotransferase (SULT1A1) (2003), J. Biol. Chem., 278, 36358-36364.
[Sugahara 2003] Sugahara, T.; Pai, T.G.; Suiko, M.; Sakakibara, Y.; Liu, M.C. Differential roles of human monoamine (M)-form and simple phenol (P)-form phenol sulfotransferases in drug metabolism (2003), J. Biochem., 133, 259-262.
[Duffel 2001] Duffel, M.W.; Marshall, A.D.; McPhie, P.; Sharma, V.; Jakoby, W.B. Enzymatic aspects of the phenol (aryl) sulfotransferases (2001), Drug Metab. Rev., 33, 369-395.
[Nakano 2004] Nakano, H.; Ogura, K.; Takahashi, E.; Harada, T.; Nishiyama, T.; Muro, K.; Hiratsuka, A.; Kadota, S.; Watabe, T. Regioselective monosulfation and disulfation of the phytoestrogens daidzein and genistein by human liver sulfotransferases (2004), Drug Metab. Pharmacokinet., 19, 216-226.
[Novakova 2004] Novakova, S.; Van Dyck, S.; Glatz, Z.; Van Schepdael, A.; Hoogmartens, J. Study of enzyme kinetics of phenol sulfotransferase by electrophoretically mediated microanalysis (2004), J. Chromatogr. A, 1032, 319-326.
[Ebmeier 2004] Ebmeier, C.C.; Anderson, R.J. Human thyroid phenol sulfotransferase enzymes 1A1 and 1A3: activities in normal and diseased thyroid glands, and inhibition by thyroid hormones and phytoestrogens (2004), J. Clin. Endocrinol. Metab., 89, 5597-5605.
[Nishimuta 2005] Nishimuta, H.; Tsujimoto, M.; Ogura, K.; Hiratsuka, A.; Ohtani, H.; Sawada, Y. Inhibitory effects of various beverages on ritodrine sulfation by recombinant human sulfotransferase isoforms SULT1A1 and SULT1A3 (2005), Pharm. Res., 22, 1406-1410.
[Yasuda 2007a] Yasuda, S.; Idell, S.; Liu, M.C. Generation and release of nitrotyrosine O-sulfate by HepG2 human hepatoma cells upon SIN-1 stimulation: identification of SULT1A3 as the enzyme responsible (2007), Biochem. J., 401, 497-503.
[Riches 2007] Riches, Z.; Bloomer, J.C.; Coughtrie, M.W. Comparison of 2-aminophenol and 4-nitrophenol as in vitro probe substrates for the major human hepatic sulfotransferase, SULT1A1, demonstrates improved selectivity with 2-aminophenol (2007), Biochem. Pharmacol., 74, 352-358.
[Itaeaho 2007] Itaeaho, K.; Alakurtti, S.; Yli-Kauhaluoma, J.; Taskinen, J.; Coughtrie, M.W.; Kostiainen, R. Regioselective sulfonation of dopamine by SULT1A3 in vitro provides a molecular explanation for the preponderance of dopamine-3-O-sulfate in human blood circulation (2007), Biochem. Pharmacol., 74, 504-510.
[Wang 2006a] Wang, L.Q.; Lehmler, H.J.; Robertson, L.W.; James, M.O. Polychlorobiphenylols are selective inhibitors of human phenol sulfotransferase 1A1 with 4-nitrophenol as a substrate (2006), Chem. Biol. Interact., 159, 235-246.
[King 2006] King, R.S.; Ghosh, A.A.; Wu, J. Inhibition of human phenol and estrogen sulfotransferase by certain non-steroidal anti-inflammatory agents (2006), Curr. Drug Metab., 7, 745-753.
[Ung 2007] Ung, D.; Nagar, S. Variable sulfation of dietary polyphenols by recombinant human sulfotransferase (SULT) 1A1 genetic variants and SULT1E1 (2007), Drug Metab. Dispos., 35, 740-746.
[Meinl 2006] Meinl, W.; Pabel, U.; Osterloh-Quiroz, M.; Hengstler, J.G.; Glatt, H. Human sulphotransferases are involved in the activation of aristolochic acids and are expressed in renal target tissue (2006), Int. J. Cancer, 118, 1090-1097.
[Yasuda 2007b] Yasuda, S.; Liu, M.Y.; Suiko, M.; Sakakibara, Y.; Liu, M.C. Hydroxylated serotonin and dopamine as substrates and inhibitors for human cytosolic SULT1A3 (2007), J. Neurochem., 103, 2679-2689.
[Bian 2007] Bian, H.S.; Ngo, S.Y.; Tan, W.; Wong, C.H.; Boelsterli, U.A.; Tan, T.M. Induction of human sulfotransferase 1A3 (SULT1A3) by glucocorticoids (2007), Life Sci., 81, 1659-1667.
[Nagar 2006] Nagar, S.; Walther, S.; Blanchard, R.L. Sulfotransferase (SULT) 1A1 polymorphic variants *1, *2, and *3 are associated with altered enzymatic activity, cellular phenotype, and protein degradation (2006), Mol. Pharmacol., 69, 2084-2092.
[Allali-Hassani 2007] Allali-Hassani, A.; Pan, P.W.; Dombrovski, L.; Najmanovich, R.; Tempel, W.; Dong, A.; Loppnau, P.; Martin, F.; Thonton, J.; Edwards, A.M.; Bochkarev, A.; Plotnikov, A.N.; Vedadi, M.; Arrowsmith, C.H. Structural and chemical profiling of the human cytosolic sulfotransferases (2007), PLoS Biol., 5, 1063-1078.
[Wang 2006b] Wang, M.; Ebmeier, C.C.; Olin, J.R.; Anderson, R.J. Sulfation of tibolone metabolites by human postmenopausal liver and small intestinal sulfotransferases (SULTs) (2006), Steroids, 71, 343-351.
[Yasuda 2007c] Yasuda, S.; Idell, S.; Fu, J.; Carter, G.; Snow, R.; Liu, M.C. Cigarette smoke toxicants as substrates and inhibitors for human cytosolic SULTs (2007), Toxicol. Appl. Pharmacol., 221, 13-20.
[Murias 2008] Murias, M.; Miksits, M.; Aust, S.; Spatzenegger, M.; Thalhammer, T.; Szekeres, T.; Jaeger, W. Metabolism of resveratrol in breast cancer cell lines: Impact of sulfotransferase 1A1 expression on cell growth inhibition (2008), Cancer Lett., 261, 172-182.
[Senggunprai 2009] Senggunprai, L.; Yoshinari, K.; Yamazoe, Y. Inhibitory effects of kynurenic acid, a tryptophan metabolite, and its derivatives on cytosolic sulfotransferases (2009), Biochem. J., 422, 455-462.
[James 2008] James, M.O.; Sacco, J.C.; Faux, L.R. Effects of food natural products on the biotransformation of PCBs (2008), Environ. Toxicol. Pharmacol., 25, 211-217.
[Saruwatari 2008] Saruwatari, A.; Okamura, S.; Nakajima, Y.; Narukawa, Y.; Takeda, T.; Tamura, H. Pomegranate juice inhibits sulfoconjugation in Caco-2 human colon carcinoma cells (2008), J. Med. Food, 11, 623-628.
[Lu 2010] Lu, L.Y.; Hsu, Y.C.; Yang, Y.S. Spectrofluorometric assay for monoamine-preferring phenol sulfotransferase (SULT1A3) (2010), Anal. Biochem., 404, 241-243.
[Rohn 2012] Rohn, K.J.; Cook, I.T.; Leyh, T.S.; Kadlubar, S.A.; Falany, C.N. Potent inhibition of human sulfotransferase 1A1 by 17alpha-ethinylestradiol: role of 3-phosphoadenosine 5-phosphosulfate binding and structural rearrangements in regulating inhibition and activity (2012), Drug Metab. Dispos., 40, 1588-1595.
[Berger 2011] Berger, I.; Guttman, C.; Amar, D.; Zarivach, R.; Aharoni, A. The molecular basis for the broad substrate specificity of human sulfotransferase 1A1 (2011), PLoS ONE, 6, e26794.
[Yoshinari 2011] Yoshinari, K.; Sakamoto, M.; Senggunprai, L.; Yamazoe, Y. Clioquinol is sulfated by human jejunum cytosol and SULT1A3, a human-specific dopamine sulfotransferase (2011), Toxicol. Lett., 206, 229-233.
[Wang 2016] Wang, T.; Cook, I.; Leyh, T.S. Isozyme specific allosteric regulation of human sulfotransferase 1A1 (2016), Biochemistry, 55, 4036-4046.
[Bairam 2018] Bairam, A.F.; Rasool, M.I.; Alherz, F.A.; Abunnaja, M.S.; El Daibani, A.A.; Kurogi, K.; Liu, M.C. Effects of human SULT1A3/SULT1A4 genetic polymorphisms on the sulfation of acetaminophen and opioid drugs by the cytosolic sulfotransferase SULT1A3 (2018), Arch. Biochem. Biophys., 648, 44-52 .
[Tibbs 2016] Tibbs, Z.; Falany, C. An engineered heterodimeric model to investigate SULT1B1 dependence on intersubunit communication (2016), Biochem. Pharmacol., 115, 123-133 .
[Hashimoto 2016] Hashimoto, K.; Zaitseva, I.N.; Bonala, R.; Attaluri, S.; Ozga, K.; Iden, C.R.; Johnson, F.; Moriya, M.; Grollman, A.P.; Sidorenko, V.S. Sulfotransferase-1A1-dependent bioactivation of aristolochic acid I and N-hydroxyaristolactam I in human cells (2016), Carcinogenesis, 37, 647-655 .
[Jia 2016] Jia, C.; Luo, L.; Kurogi, K.; Yu, J.; Zhou, C.; Liu, M.-C. Identification of the human SULT enzymes involved in the metabolism of rotigotine (2016), J. Clin. Pharmacol., 56, 754-760 .